Pathway figure: Schematic diagram showing the signaling pathways in the CD40-induced ROS production
Paper: Ligation of CD40 receptor in human B lymphocytes triggers the 5-lipoxygenase pathway to produce reactive oxygen species and activate p38 MAPK. Yun Jung Ha, et al. Exp Mol Med. 2011 Feb 28;43(2):101-110. PMC3047191, Figure 6
Possible Homo sapiens genes, matched automatically to the figure's text: PIK3R5, PIK3CG, CD40LG, MAPK11, TRAF3, PIK3CB, CD40, NFKB1, PIK3CD, MAPK14, MAPK12, PIK3R6, PIK3R3, PIK3CA, PIK3R4, MAPK10, MAPK8, MAPK9, NCF4, MAPK13

Caption: A schematic diagram showing the signaling pathways in the CD40-induced ROS production. The solid lines represent direct protein: protein associations and the dashed line represent the presence of intermediary steps. As shown, the NADPH oxidase pathway is presented in gray color.
